Organism: Homo sapiens
Category: Metabolic

Description
Metabolites of Ulipristal are predicted with biotransformer.

Proteins
Cytochrome P450 3A4 (CYP3A4, P08684)

Compounds and other labels in the diagram
Liver

References
PMID 35536252

Pathway: Ulipristal Predicted Metabolism Pathway new (PW176158)